A biosynthetic gene cluster
Organism: Pantoea agglomerans (NCBI taxon 549)
Biosynthetic class: other
Locus: MH015039.1
Annotation: completeness unknown, quality questionable.

Genes, in cluster order
- dfoS (AWD37884.1; 408 aa, - strand): putative siderophore MFS transporter DfoS. predicted role: transport
- dfoC (AWD37885.1; 784 aa, - strand): putative siderophore biosynthesis protein DfoC. predicted role: biosynthetic; domains IucA_IucC
- dfoA (AWD37886.1; 430 aa, - strand): putative lysine/ornithine N-monooxygenase DfoA. predicted role: biosynthetic, additional
- dfoJ (AWD37887.1; 517 aa, - strand): putative pyridoxal-dependent decarboxylase DfoJ. predicted role: biosynthetic, additional

References: PMID 15600304, PMID 21814817

This cluster makes desferrioxamine E (MIBiG BGC0001572).

Compounds
- desferrioxamine E: C27H48N6O9, 600.3483 Da; SMILES C1CCNC(=O)CCC(=O)N(CCCCCNC(=O)CCC(=O)N(CCCCCNC(=O)CCC(=O)N(CC1)O)O)O